Receptor: Slc2a3
Organism: Mus musculus
Protein name: Solute carrier family 2, facilitated glucose transporter member 3

Ligands in cell-cell communication lists:
D-Galactose: listed by MEBOCOST; metabolite transporter
D-Glucose: listed by MEBOCOST; metabolite transporter
D-Maltose: listed by MEBOCOST; metabolite transporter
D-Mannose: listed by MEBOCOST; metabolite transporter
Dehydroascorbic acid: listed by MEBOCOST; metabolite transporter